Functional roles, each with the reactions it catalyses.

Anaerobic dehydrogenases, typically selenocysteine-containing
  rxn00371: NAD + Formate <=> NADH + CO2
Acyl-CoA dehydrogenase, short-chain specific (EC 1.3.99.2)
  rxn00868: NADH + H+ + Crotonyl-CoA => NAD + Butyryl-CoA
  rxn02268: O2 + 2 2-Methylbutyryl-CoA => 2 H2O + 2 Tiglyl-CoA
  rxn05732: NADH + H+ + (2E)-Hexadecenoyl-CoA => NAD + Palmitoyl-CoA
  rxn10010: NADH + H+ + (2E)-Hexenoyl-CoA => NAD + Hexanoyl-CoA
  rxn10011: NADH + H+ + (2E)-Octenoyl-CoA => NAD + Octanoyl-CoA
  rxn10012: NADH + H+ + (2E)-Decenoyl-CoA => NAD + Decanoyl-CoA
  rxn10013: NADH + H+ + (2E)-Dodecenoyl-CoA => NAD + Lauroyl-CoA
  rxn10014: NADH + H+ + (2E)-Tetradecenoyl-CoA => NAD + Myristoyl-CoA
CoB--CoM heterodisulfide reductase subunit A (EC 1.8.98.1)
  rxn03126: CoM-S-S-CoB + Dihydromethanophenazine <=> CoM + HTP + Methanophenazine
CoB--CoM heterodisulfide reductase subunit B (EC 1.8.98.1)
  rxn03126: CoM-S-S-CoB + Dihydromethanophenazine <=> CoM + HTP + Methanophenazine
CoB--CoM heterodisulfide reductase subunit C (EC 1.8.98.1)
  rxn03126: CoM-S-S-CoB + Dihydromethanophenazine <=> CoM + HTP + Methanophenazine
Anaerobic dimethyl sulfoxide reductase chain A (EC 1.8.99.-)
  rxn08354: DMSO + Menaquinol 8 => H2O + Methyl sulfide + Menaquinone 8
  rxn08356: DMSO + 2-Demethylmenaquinol 8 => H2O + Methyl sulfide + 2-Demethylmenaquinone 8
  rxn09313: H+ + (CH3)3NO + Menaquinol 8 => H2O + (CH3)3N + Menaquinone 8
  rxn09315: H+ + (CH3)3NO + 2-Demethylmenaquinol 8 => H2O + (CH3)3N + 2-Demethylmenaquinone 8
Anaerobic dimethyl sulfoxide reductase chain B (EC 1.8.99.-)
  rxn08354: DMSO + Menaquinol 8 => H2O + Methyl sulfide + Menaquinone 8
  rxn08356: DMSO + 2-Demethylmenaquinol 8 => H2O + Methyl sulfide + 2-Demethylmenaquinone 8
  rxn09313: H+ + (CH3)3NO + Menaquinol 8 => H2O + (CH3)3N + Menaquinone 8
  rxn09315: H+ + (CH3)3NO + 2-Demethylmenaquinol 8 => H2O + (CH3)3N + 2-Demethylmenaquinone 8
Anaerobic dimethyl sulfoxide reductase chain C (EC 1.8.99.-)
  rxn08354: DMSO + Menaquinol 8 => H2O + Methyl sulfide + Menaquinone 8
  rxn08356: DMSO + 2-Demethylmenaquinol 8 => H2O + Methyl sulfide + 2-Demethylmenaquinone 8
  rxn09313: H+ + (CH3)3NO + Menaquinol 8 => H2O + (CH3)3N + Menaquinone 8
  rxn09315: H+ + (CH3)3NO + 2-Demethylmenaquinol 8 => H2O + (CH3)3N + 2-Demethylmenaquinone 8
Adenylylsulfate reductase alpha-subunit (EC 1.8.99.2)
  rxn11934: APS + FADH2 => FAD + AMP + H+ + Sulfite
Adenylylsulfate reductase beta-subunit (EC 1.8.99.2)
  rxn11934: APS + FADH2 => FAD + AMP + H+ + Sulfite

Name of this SEED subsystem: Anaerobic respiratory reductases
Class: Respiration > Electron accepting reactions